2,4-Dinitrophenol
Bos taurus, Comparative Toxicogenomics Database, MeSH D019297

2,4-Dinitrophenol results in increased expression of mRNA:
- EPAS1, HIF1A (PMID 15740689)

2,4-Dinitrophenol results in increased expression of protein:
- EPAS1 (PMID 15740689)
